Pathway: thiamine diphosphate biosynthesis
Organism: Salinibacter ruber (strain DSM 13855 / M31)

Class: Cofactor biosynthesis

Member: Thiazole synthase, gene thiG (SRU_1235), UniProt Q2S371, EC 2.8.1.10
  [ThiS sulfur-carrier protein]-C-terminal-Gly-aminoethanethioate + 2-iminoacetate + 1-deoxy-D-xylulose 5-phosphate = [ThiS sulfur-carrier protein]-C-terminal Gly-Gly + 2-[(2R,5Z)-2-carboxy-4-methylthiazol-5(2H)-ylidene]ethyl phosphate + 2 H2O + H(+) [RHEA:26297]
  Location: Cytoplasm
  Evidence for the pathway: by sequence model

Sub-pathway: thiamine phosphate from 4-amino-2-methyl-5-diphosphomethylpyrimidine and 4-methyl-5-(2-phosphoethyl)-thiazole
Step 1 of 1: Thiamine-phosphate synthase, gene thiE (SRU_1552), UniProt Q2S2A8, EC 2.5.1.3
  2-[(2R,5Z)-2-carboxy-4-methylthiazol-5(2H)-ylidene]ethyl phosphate + 4-amino-2-methyl-5-(diphosphooxymethyl)pyrimidine + 2 H(+) = thiamine phosphate + CO2 + diphosphate [RHEA:47844]
  2-(2-carboxy-4-methylthiazol-5-yl)ethyl phosphate + 4-amino-2-methyl-5-(diphosphooxymethyl)pyrimidine + 2 H(+) = thiamine phosphate + CO2 + diphosphate [RHEA:47848]
  4-methyl-5-(2-phosphooxyethyl)-thiazole + 4-amino-2-methyl-5-(diphosphooxymethyl)pyrimidine + H(+) = thiamine phosphate + diphosphate [RHEA:22328]
  Cofactors: Mg(2+)
  Evidence for the pathway: by sequence model
